Rrm2b (MGI:MGI:2155865)
GO-CAM causal activity model. Organism: Mus musculus.

Annotated activities:
- Rrm2b acts causally upstream of or within renal system process [mutant phenotype: PMID 12858174]
- Rrm2b acts causally upstream of or within negative regulation of intrinsic apoptotic signaling pathway by p53 class mediator [mutant phenotype: PMID 12858174]
- Rrm2b acts causally upstream of or within DNA repair [mutant phenotype: PMID 12858174]
- Rrm2b acts causally upstream of or within kidney development [mutant phenotype: PMID 12858174]
- Rrm2b acts causally upstream of or within deoxyribonucleotide biosynthetic process [direct assay: PMID 11517226]
- Rrm2b acts causally upstream of or within deoxyribonucleoside triphosphate metabolic process [mutant phenotype: PMID 12858174]
- Rrm2b acts causally upstream of or within response to oxidative stress [mutant phenotype: PMID 12858174]
- Rrm2b acts causally upstream of or within mitochondrial DNA replication [mutant phenotype: PMID 17486094]
- Rrm2b has ribonucleoside-diphosphate reductase activity, thioredoxin disulfide as acceptor [direct assay: PMID 11517226]
Other statements:
- Rrm2b (located in mitochondrion) [curator inference: PMID 17486094]